Notch secretory pathway (C. elegans) ( Notch signaling pathway Diagram )
Source: INOH, through Pathway Commons. Organism: Homo sapiens.
These relations were computed from reaction records, so a cited paper may support only one of the underlying steps. Where INOH names a whole class, such as kinases, every member is listed, tested or not.

Binary relations derived from the pathway's reactions:
Found in complexes with one another: NOTCH1, NOTCH2, NOTCH3, NOTCH4.

Genes (4): NOTCH1, NOTCH2, NOTCH3, NOTCH4